MNXR117714: RXN-12721.c

Reaction: adenylyl selenate + 2 glutathione = selenite + glutathione disulfide + 4 H(+) + AMP
Mass and charge balanced.
Compounds:
- adenylyl selenate (MNXM1103323; chebi:2485), C10H14N5O10PSe, charge 0, SMILES NC1=NC=NC2=C1N=CN2[C@@H]1O[C@H](COP(=O)(O)O[Se](=O)(=O)O)[C@@H](O)[C@H]1O
- glutathione (MNXM490899; chebi:57925), C10H16N3O6S, charge -1, SMILES [NH3+][C@@H](CCC(=O)N[C@@H](CS)C(=O)NCC(=O)[O-])C(=O)[O-]
- selenite (MNXM1157; chebi:18212), O3Se, charge -2, SMILES O=[Se]([O-])[O-]
- glutathione disulfide (MNXM1371191; chebi:58297), C20H30N6O12S2, charge -2, SMILES [NH3+][C@@H](CCC(=O)N[C@@H](CSSC[C@H](NC(=O)CC[C@H]([NH3+])C(=O)[O-])C(=O)NCC(=O)[O-])C(=O)NCC(=O)[O-])C(=O)[O-]
- H(+) (MNXM1; mnx:PROTON), H, charge 1, SMILES [H+]
- AMP (MNXM728294; chebi:456215), C10H12N5O7P, charge -2, SMILES NC1=NC=NC2=C1N=CN2[C@@H]1O[C@H](COP(=O)([O-])[O-])[C@@H](O)[C@H]1O
EC numbers: 1.8.4.9 (adenylyl-sulfate reductase (glutathione))

The same reaction in each source database:
- MetaCyc RXN-12721: selenite + AMP + glutathione disulfide + 2 H+ <= adenosine 5'-phosphoselenate + 2 glutathione
- ModelSEED rxn23130 (RXN-12721.c): AMP + 2 H+ + Oxidized glutathione + Selenite = 2 GSH + Adenylylselenate
